Transcription factor: Smad3 (SMAD family member 3)
Species: Mus musculus
Database: TRRUST v2
Content: regulatory links found by sentence-based text mining and checked by hand

Activated targets (22):
- Tpsab1 (tryptase alpha/beta 1): PMID 16730810
- Smad7 (SMAD family member 7): PMID 10559222, 15886838
- Dapk1 (death associated protein kinase 1): PMID 11740493
- Acta2 (actin alpha 2, smooth muscle, aorta): PMID 17303001, 21990365, 15306544
- Lgals9 (lectin, galactose binding, soluble 9): PMID 25065622
- Sirt1 (sirtuin 1): PMID 22610349, 23161884
- Il9 (interleukin 9): PMID 23913959, 22503540
- Col2a1 (collagen, type II, alpha 1): PMID 19828133
- Cdkn2b (cyclin dependent kinase inhibitor 2B): PMID 15241418
- Tpt1 (tumor protein, translationally-controlled 1): PMID 14755691
- Vegfa (vascular endothelial growth factor A): PMID 17053163
- Gast (gastrin): PMID 15292219, 16139800
- H19 (H19, imprinted maternally expressed transcript): PMID 20427289
- Mir433 (microRNA 433): PMID 23868013
- Tagln (transgelin): PMID 17981798, 16224064
- Foxp3 (forkhead box P3): PMID 18157133
- Fn1 (fibronectin 1): PMID 12207925
- Sstr2 (somatostatin receptor 2): PMID 11278805
- Serpine1 (serine (or cysteine) peptidase inhibitor, clade E, member 1): PMID 24002653
- Col1a2 (collagen, type I, alpha 2): PMID 16126788, 20595680, 22048127
- Tnfsf13b (tumor necrosis factor (ligand) superfamily, member 13b): PMID 18334541
- Ccn2 (cellular communication network factor 2): PMID 16469114

Repressed targets (14):
- Ccl2 (C-C motif chemokine ligand 2): PMID 14752027
- Cdh1 (cadherin 1): PMID 19597490
- Cldn3 (claudin 3): PMID 19597490
- Cxadr (coxsackie virus and adenovirus receptor): PMID 19597490
- Gsc (goosecoid homeobox): PMID 9702197
- Il2 (interleukin 2): PMID 21862595
- Il23a (interleukin 23, alpha subunit p19): PMID 18802055
- Myc (Myc proto-oncogene, bHLH transcription factor): PMID 14993291, 15241418
- Myocd (myocardin): PMID 21402709
- Nedd9 (neural precursor cell expressed, developmentally down-regulated gene 9): PMID 15051726
- Ocln (occludin): PMID 19597490
- Ppargc1a (peroxisome proliferative activated receptor, gamma, coactivator 1 alpha): PMID 24002653
- Rif1 (replication timing regulatory factor 1): PMID 25569105
- Runx2 (runt related transcription factor 2): PMID 16227596

Targets, direction not stated (13):
- Angptl2 (angiopoietin-like 2): PMID 23261458
- Ccn3 (cellular communication network factor 3): PMID 21618206
- Enpp1 (ectonucleotide pyrophosphatase/phosphodiesterase 1): PMID 25303897
- Fbln5 (fibulin 5): PMID 16837650
- Fshb (follicle stimulating hormone beta): PMID 20371653
- Gadd45b (growth arrest and DNA-damage-inducible 45 beta): PMID 12933797
- Il31 (interleukin 31): PMID 24140943
- Jun (Jun proto-oncogene, AP-1 transcription factor subunit): PMID 10022869, 16139800
- Mmp9 (matrix metallopeptidase 9): PMID 16619037
- Plau (plasminogen activator, urokinase): PMID 21798735
- Pparg (peroxisome proliferator activated receptor gamma): PMID 21836474
- Psme3 (proteaseome (prosome, macropain) activator subunit 3 (PA28 gamma, Ki)): PMID 24157709
- Snai1 (snail family zinc finger 1): PMID 18618014, 18978814
